XRN1
Organism: Homo sapiens

Complexes listed under this subunit:
- XRN1 x2 [PDB; PDB:9e70]
- HT_SC_Cluster388: TAFAZZIN, XRN1, XRN2 [Compleat]
- RNA Degradation Complex: DXO, RPRD2, XRN1, RPRD1A, XRN2, RPRD1B [Compleat; PMID 15565157]
- RNA decapping and exonuclease complex, DCP1B variant: DDX6, EDC4, DCP2, DCP1B x3, XRN1, EDC3 [ComplexPortal; PMID 34827671, 14755292, 24510189]
- RNA decapping and exonuclease complex, DCP1A variant: DDX6, EDC4, DCP2, XRN1, EDC3, DCP1A x3 [ComplexPortal; PMID 34827671, 14755292, 24510189]